ACLY
Type: protein
Organism: Homo sapiens
Identifier: P53396
Protein name: ATP-citrate synthase

Targets:
1. ACLY up-regulates the quantity of ADP(3-) (small molecule) by chemical modification. PMID 19286649
2. ACLY up-regulates the quantity of acetyl-CoA (small molecule) by chemical modification. PMID 19286649
3. ACLY up-regulates the quantity of oxaloacetate(2-) (small molecule) by chemical modification. PMID 19286649
4. ACLY destabilizes ATP(4-) (small molecule) by chemical modification. PMID 19286649
5. ACLY destabilizes citrate(3-) (small molecule) by chemical modification. PMID 19286649
6. ACLY destabilizes coenzyme A(4-) (small molecule) by chemical modification. PMID 19286649